# SNRPD2
Organism: Homo sapiens
Identifier: P62316
Protein name: Small nuclear ribonucleoprotein Sm D2

Regulation collected from pathway and interaction resources:
EGFR (Epidermal growth factor receptor) acts on SNRPD2 [HPRD, NetPath, PhosphoPoint, Wang; PMID 12577067, 19531499]
Signalling regulators without a cited paper, each activates SNRPD2: AAAS, NUP153, NUP155, NUP188, NUP205, NUP210, NUP214, NUP35, NUP42, NUP43, NUP50, NUP85, NUP88, NUP93, NUP98, POM121, RAE1, RANBP2, SEH1L, SRSF2, TPR, U2AF1, U2AF2 [Wang]
Binding partners, no direction known: CLNS1A [HINT, HuRI, IntAct, Lit-BM-17; PMID 18984161, 35271311, 22365833, 25416956, 32296183]; DDX20 [HINT, HPRD, SPIKE; PMID 10601333, 35271311, 16189514]; DMTN [HPRD, SPIKE; PMID 16169070]; EEF1G [HPRD, SPIKE; PMID 16169070]; GAB2 [Cui2007, Wang]; GEMIN2 [HINT, HPRD, Lit-BM-17; PMID 18984161, 21816274, 31799625, 35271311, 11135666]; GEMIN5 [HINT, HPRD; PMID 11714716, 26496610, 35271311]; GEMIN6 [DIP, HINT, HPRD, SPIKE; PMID 15939020, 35271311, 11748230, 16189514]; GRB2 [DOMINO, NetPath, SPIKE, Wang; PMID 12577067, 19531499, 17145710]; KAT5 [HPRD, SPIKE; PMID 16169070]; LSM2 [HINT, HPRD, IntAct, Lit-BM-17, SPIKE; PMID 35271311, 14667819, 15231747, 22365833, 16189514]; LSM6 [HINT, HPRD, IntAct, Lit-BM-17, SPIKE; PMID 33961781, 35271311, 15231747, 22365833, 16189514]; SMN1 [HINT, HPRD; PMID 10556282, 16087681, 19928837, 21816274, 35271311, 10942426, 9323129]; SNRNP70 [HINT, Wang; PMID 21113136, 25555158, 26828962, 30975767, 33446560, 33961781, 35271311, 38196034, 38778104]; SNRPA1 [HINT, Wang; PMID 33961781, 35271311]; SNRPB [HINT, Wang; PMID 19325628, 33961781, 35271311]; SNRPB2 [HINT, Wang; PMID 33961781, 35271311]; SNRPC [HINT, Wang; PMID 33961781, 35271311]; SNRPD1 [HINT, HPRD, IntAct, Lit-BM-17, SPIKE, Wang; PMID 10025403, 19325628, 21113136, 21516107, 21816274, 23333303, 25555158, 26912367, 28076346, 28502770, 28781166, 29301961, 29360106, 29361316, 30315277, 30705154, 30728453, 30975767, 31799625, 32494006, 33007253, 33243851, 33446560, 33509932, 35271311, 35705093, 36797247, 36867703, 37165190, 38196034, 38467876, 38467877, 38484052, 38658629, 38778104, 9417867, 12975319, 30021884, 16189514]; SNRPD2 [HINT, HPRD, NetPath; PMID 21516107, 11756452, 12577067, 19531499]; SNRPD3 [HINT, Wang; PMID 33961781, 35271311]; SNRPE [HINT, Lit-BM-17, Wang; PMID 21816274, 23333303, 33961781, 35271311, 9417867, 18984161]; SNRPF [HINT, HPRD, HuRI, IntAct, Lit-BM-17, SPIKE, Wang; PMID 11226169, 19325628, 21113136, 21516107, 21816274, 23333303, 25555158, 26912367, 28076346, 28502770, 28781166, 29301961, 29360106, 29361316, 30315277, 30705154, 30728453, 30975767, 31799625, 32494006, 33007253, 33243851, 33446560, 33509932, 33961781, 35271311, 35705093, 36797247, 36867703, 37165190, 38196034, 38467876, 38467877, 38484052, 38658629, 38778104, 9417867, 22365833, 32296183]; SNRPG [HINT, Wang; PMID 23333303, 33961781]; STRAP [HINT, HPRD, SPIKE; PMID 15848170, 35271311]

Intercellular roles and location: intracellular
NetPath pathways: Epidermal growth factor receptor (EGFR)